Subunit: Q6GMW3
Organism: Homo sapiens

Complexes listed under this subunit:
1. Q6GMW3 x2 [PDB; PDB:4yaq]